Organism: Mus musculus

Ligands in cell-cell communication lists:
- Shh (Sonic hedgehog protein): listed by Baccin 2020, CellTalkDB, NicheNet v1, OmniPath ligrecextra, Skelly 2018; stimulation; secreted ligand; curators' verdict: not expressed; PMID 10021362, 16867986, 8906787
- Ihh (Indian hedgehog protein): listed by CellTalkDB, NicheNet v1, OmniPath ligrecextra; predicted; stimulation; PMID 11440720
- Dhh (Desert hedgehog protein): listed by NicheNet v1, OmniPath ligrecextra; predicted
- Bmp2 (Bone morphogenetic protein 2): listed by LIANA mouse consensus
- Wnt4 (Protein Wnt-4): listed by LIANA mouse consensus

Receptor: Smo
Protein name: Protein smoothened